# HLA-A
Organism: Homo sapiens

Complexes listed under this subunit:
1. HLA-A, BCAP31 [KEGG-MEDICUS]
2. HLA-A, Q6PJ56 [PDB; PDB:6d7g]
3. HLA-A x2 [PDB, hu.MAP2; PDB:6apn]
4. HLA-DRA x4, HLA-DRB1 x4, HLA-A x4 [PDB; PDB:1aqd, PDB:4ov5]